Pax6: innate immunity interactions
Curated in InnateDB. Organism: Mus musculus.

- Dnajc2 interacts with Pax6 (physical association; Pax6 dna). chromatin immunoprecipitation assay, embryonic stem cell, embryo, PMID 25361733